1-tetradecanoyl-sn-glycero-2,3-cyclic phosphate (cpd38477) in ModelSEED biochemistry

formula C17H32O6P, charge -1; SMILES CCCCCCCCCCCCCC(=O)OC[C@@H]1COP(=O)([O-])O1; InChIKey MSZPBSMTOOJTEX-MRXNPFEDSA-M

Synonyms: 1-14:0-CPA(1-); 1-tetradecanoyl-sn-glycero-2,3-cyclic-phosphate(1-); CPA (14:0/0:0)(1-)

ChEBI 143882

Formed in:
- 1-14:0-2-lysophosphatidylcholine <=> Choline + 1-tetradecanoyl-sn-glycero-2,3-cyclic phosphate (rxn54896)
- 1-acyl-sn-glycero-3-phosphoethanolamine (n-C14:0) <=> Aminoethanol + 1-tetradecanoyl-sn-glycero-2,3-cyclic phosphate (rxn54897)